5-formyltetrahydrofolate cyclo-ligase (ADP-forming)
KEGG reaction R02301

## Equation
ATP + Folinic acid + H+ <=> ADP + Orthophosphate + 5,10-Methenyltetrahydrofolate

## Compounds
  ATP (C00002, C10H16N5O13P3)
  ADP (C00008, C10H15N5O10P2)
  Orthophosphate (C00009, H3PO4)
  H+ (C00080, H)
  5,10-Methenyltetrahydrofolate (C00445, C20H22N7O6)
  Folinic acid (C03479, C20H23N7O7)

## Substrate-product pairs
  ATP / ADP (RC00002)
  5,10-Methenyltetrahydrofolate / Folinic acid (RC00183)

## Pathways
  One carbon pool by folate (map00670)
  Metabolic pathways (map01100)

## Enzymes
  5-formyltetrahydrofolate cyclo-ligase (EC 6.3.3.2)

## Orthologs
  glutamate formiminotransferase / 5-formyltetrahydrofolate cyclo-ligase (fctD, K00603)
  5-formyltetrahydrofolate cyclo-ligase (MTHFS, K01934): human ST20-MTHFS, MTHFS; budding yeast FAU1; Arabidopsis COG0212, 5-FCL; E. coli fau

## Cross-references
  RHEA: 10491
